SynGO synapse annotation of TRIO
GO-CAM causal activity model. Organism: Homo sapiens.
Rationale: From Results section: "When we overexpressed Trio-9, we found that this produced an increase in synaptic AMPAR expression" " We then knocked down Trio expression in WT CA1 pyramidal neurons for 6 d and found a reduction in AMPAR-eEPSC amplitude nearly identical to that produced by knockdown of Kalirin (Fig. 2 B and D)." (...) "Taken together, these results demonstrate for the first time, to our knowledge, that these highly homologous RhoGEFs play similar roles in supporting normal hippocampal excitatory synaptic transmission." "Coexpression of Trio-shRNA and Trio-9 (T66A) in CA1 pyramidal neurons also prevented the induction of LTP without affecting baseline glutamatergic transmission (Fig. 5 C and E)." "Considering that inhibiting Kalirin or Trio function alone does not prevent LTP, our data strongly suggest that simultaneously inhibiting the ability of Kalirin and Trio to enhance synaptic AMPAR expression is required to block LTP" 12/3/2018 Pim - The action of TRIO is believed to be via the action cytoskeleton (see Fig.S8). I have changed the term selected by the expert ('regulation of postsynaptic membrane neurotransmitter receptor levels (GO:0099072)') by the more general term 'postsynaptic modulation of chemical synaptic transmission (GO:0099170)' because I consider the regulation of AMPAR levels as a secondary effect.. Experimental description: From M&M section: "Human Trio-9 (or Trio-9s in ref. 12) was generated from a Trio-FL cDNA generously provided by Betty A."
Gene products: TRIO

Annotated activities:
1. activity of TRIO [PMID 26858404]
   part of: postsynaptic modulation of chemical synaptic transmission (occurs in glutamatergic synapse (part of hippocampal formation)) [PMID 26858404]